Dextrose excipient (NF)
KEGG drug D03748

## Efficacy
* Pharmaceutic aid (tablet excipient)

## Cross-references
* PubChem: 17397837
